Pathway: riboflavin biosynthesis
Organism: Acinetobacter baylyi (strain ATCC 33305 / BD413 / ADP1)

Class: Cofactor biosynthesis

Sub-pathway: 5-amino-6-(D-ribitylamino)uracil from GTP
Step 1 of 4: GTP cyclohydrolase-2, gene ribA (ACIAD3249), UniProt Q6F7N4, EC 3.5.4.25
  GTP + 4 H2O = 2,5-diamino-6-hydroxy-4-(5-phosphoribosylamino)-pyrimidine + formate + 2 phosphate + 3 H(+) [RHEA:23704]
  Cofactors: Zn(2+)
  Function: Catalyzes the conversion of GTP to 2,5-diamino-6-ribosylamino-4(3H)-pyrimidinone 5'-phosphate (DARP), formate and pyrophosphate.
  Evidence for the pathway: by sequence model

Sub-pathway: riboflavin from 2-hydroxy-3-oxobutyl phosphate and 5-amino-6-(D-ribitylamino)uracil
Step 1 of 2: 6,7-dimethyl-8-ribityllumazine synthase, gene ribH (ACIAD3571), UniProt Q6F6V3, EC 2.5.1.78
  (2S)-2-hydroxy-3-oxobutyl phosphate + 5-amino-6-(D-ribitylamino)uracil = 6,7-dimethyl-8-(1-D-ribityl)lumazine + phosphate + 2 H2O + H(+) [RHEA:26152]
  Function: Catalyzes the formation of 6,7-dimethyl-8-ribityllumazine by condensation of 5-amino-6-(D-ribitylamino)uracil with 3,4-dihydroxy-2-butanone 4-phosphate. This is the penultimate step in the biosynthesis of riboflavin.
  Evidence for the pathway: by sequence model
